Ubiquinone biosynthesis in Acinetobacter baumannii (strain AB0057)

Class: Cofactor biosynthesis

Member: 3-demethoxyubiquinol 3-hydroxylase, gene coq7 (AB57_2467), UniProt B7IB81, EC 1.14.99.60
  a 5-methoxy-2-methyl-3-(all-trans-polyprenyl)benzene-1,4-diol + AH2 + O2 = a 3-demethylubiquinol + A + H2O [RHEA:50908]
  Cofactors: Fe cation
  Location: Cell membrane; Peripheral membrane protein
  Evidence for the pathway: by sequence model
Member: Ubiquinone biosynthesis O-methyltransferase, gene ubiG (AB57_0076), UniProt B7IBN2, EC 2.1.1.222, 2.1.1.64
  a 3-demethylubiquinol + S-adenosyl-L-methionine = a ubiquinol + S-adenosyl-L-homocysteine + H(+) [RHEA:44380]
  a 3-(all-trans-polyprenyl)benzene-1,2-diol + S-adenosyl-L-methionine = a 2-methoxy-6-(all-trans-polyprenyl)phenol + S-adenosyl-L-homocysteine + H(+) [RHEA:31411]
  Evidence for the pathway: by sequence model
